Relations of Homo sapiens LINC01580 in Comparative Toxicogenomics Database, through Pathway Commons

LINC01580 is affected by O-methyleugenol [PMID 32234424].